2-(4-morpholinyl)-8-phenyl-4H-1-benzopyran-4-one (part 9 of 10)
Homo sapiens, Comparative Toxicogenomics Database, MeSH C085911

- 2-(4-morpholinyl)-8-phenyl-4H-1-benzopyran-4-one inhibits the reaction [N-(oxo-5,6-dihydrophenanthridin-2-yl)-N,N-dimethylacetamide hydrochloride inhibits the reaction [Paclitaxel results in decreased cellular metabolic process]], in HeLa Cells (PMID 19426673)
- 2-(4-morpholinyl)-8-phenyl-4H-1-benzopyran-4-one inhibits the reaction [palmitoyl glycerol results in decreased cellular metabolic process], in A549 Cells (PMID 37466199)
- 2-(4-morpholinyl)-8-phenyl-4H-1-benzopyran-4-one inhibits the reaction [palmitoyl glycerol results in decreased cellular metabolic process], in Lung, Cell Line, Tumor (PMID 37466199)
- 2-(4-morpholinyl)-8-phenyl-4H-1-benzopyran-4-one inhibits the reaction [Promethazine results in decreased cellular metabolic process], in K562 Cells (PMID 31682805)
- 2-(4-morpholinyl)-8-phenyl-4H-1-benzopyran-4-one inhibits the reaction [spiraeoside inhibits the reaction [Glucose results in decreased cellular metabolic process]], in Myocytes, Cardiac, Cell Line, Transformed (PMID 32602595)
- 2-(4-morpholinyl)-8-phenyl-4H-1-benzopyran-4-one inhibits the reaction [tormentic acid inhibits the reaction [Oxygen deficiency results in decreased cellular metabolic process]], in Human Umbilical Vein Endothelial Cells, Cell Line, Transformed (PMID 32298737)
- 2-(4-morpholinyl)-8-phenyl-4H-1-benzopyran-4-one promotes the reaction [1-Methyl-4-phenylpyridinium results in decreased cellular metabolic process], in Neurons, Cell Line, Tumor (PMID 37051183)
- 2-(4-morpholinyl)-8-phenyl-4H-1-benzopyran-4-one promotes the reaction [celastrol results in decreased cellular metabolic process], in HCT116 Cells (PMID 31715269)
- 2-(4-morpholinyl)-8-phenyl-4H-1-benzopyran-4-one promotes the reaction [celastrol results in decreased cellular metabolic process], in HT29 Cells (PMID 31715269)
- 2-(4-morpholinyl)-8-phenyl-4H-1-benzopyran-4-one promotes the reaction [deoxynivalenol results in decreased cellular metabolic process], in Prostate, Epithelial Cells, Cell Line, Transformed (PMID 34677630)
- 2-(4-morpholinyl)-8-phenyl-4H-1-benzopyran-4-one promotes the reaction [lupiwighteone results in decreased cellular metabolic process], in MCF-7 Cells (PMID 31604113)
- 2-(4-morpholinyl)-8-phenyl-4H-1-benzopyran-4-one promotes the reaction [lupiwighteone results in decreased cellular metabolic process], in Breast, Cell Line, Tumor (PMID 31604113)
- 2-(4-morpholinyl)-8-phenyl-4H-1-benzopyran-4-one promotes the reaction [luteolin-7-glucoside results in decreased cellular metabolic process], in Nasopharynx, Cell Line, Tumor (PMID 34165247)
- 2-(4-morpholinyl)-8-phenyl-4H-1-benzopyran-4-one promotes the reaction [morusin results in decreased cellular metabolic process], in A549 Cells (PMID 33035517)
- 2-(4-morpholinyl)-8-phenyl-4H-1-benzopyran-4-one promotes the reaction [morusin results in decreased cellular metabolic process], in Lung, Cell Line, Tumor (PMID 33035517)
- 2-(4-morpholinyl)-8-phenyl-4H-1-benzopyran-4-one promotes the reaction [Oxygen deficiency results in decreased cellular metabolic process], in Human Umbilical Vein Endothelial Cells, Cell Line, Transformed (PMID 32298737)
- 2-(4-morpholinyl)-8-phenyl-4H-1-benzopyran-4-one promotes the reaction [pachastrissamine analog results in decreased cellular metabolic process], in Stomach, Cell Line, Tumor (PMID 35123989)
- 2-(4-morpholinyl)-8-phenyl-4H-1-benzopyran-4-one results in decreased cellular metabolic process, in Urinary Bladder, Cell Line, Tumor (PMID 19426673)
- 2-(4-morpholinyl)-8-phenyl-4H-1-benzopyran-4-one results in decreased cellular metabolic process, in HeLa Cells (PMID 19426673)
- 2-(4-morpholinyl)-8-phenyl-4H-1-benzopyran-4-one results in decreased cellular metabolic process, in A549 Cells (PMID 33035517)
- 2-(4-morpholinyl)-8-phenyl-4H-1-benzopyran-4-one results in decreased cellular metabolic process, in Lung, Cell Line, Tumor (PMID 33035517)
- 2-(4-morpholinyl)-8-phenyl-4H-1-benzopyran-4-one results in decreased cellular metabolic process, in Prostate, Epithelial Cells, Cell Line, Transformed (PMID 34677630)
- 2-(4-morpholinyl)-8-phenyl-4H-1-benzopyran-4-one results in decreased cellular metabolic process, in Neurons, Cell Line, Tumor (PMID 37051183)
- [2-(4-morpholinyl)-8-phenyl-4H-1-benzopyran-4-one results in increased susceptibility to TNF protein] which results in decreased cellular metabolic process, in Hep G2 Cells (PMID 31445927)
- [PTEN protein affects the susceptibility to 2-(4-morpholinyl)-8-phenyl-4H-1-benzopyran-4-one] which affects cellular metabolic process, in Astrocytes, Cell Line, Tumor (PMID 33256086)
- 2-(4-morpholinyl)-8-phenyl-4H-1-benzopyran-4-one inhibits the reaction [Atrazine affects cellular nitric oxide homeostasis], in Ovarian Follicle, Cell Line (PMID 27431321)
- 2-(4-morpholinyl)-8-phenyl-4H-1-benzopyran-4-one inhibits the reaction [propazine affects cellular nitric oxide homeostasis], in Ovarian Follicle, Cell Line (PMID 27431321)
- 2-(4-morpholinyl)-8-phenyl-4H-1-benzopyran-4-one inhibits the reaction [Simazine affects cellular nitric oxide homeostasis], in Ovarian Follicle, Cell Line (PMID 27431321)
- 2-(4-morpholinyl)-8-phenyl-4H-1-benzopyran-4-one inhibits the reaction [terbutylazine affects cellular nitric oxide homeostasis], in Ovarian Follicle, Cell Line (PMID 27431321)
- 2-(4-morpholinyl)-8-phenyl-4H-1-benzopyran-4-one inhibits the reaction [hexabromocyclododecane inhibits the reaction [Cisplatin results in increased cellular response to DNA damage stimulus]], in Hep G2 Cells (PMID 24960055)
- 2-(4-morpholinyl)-8-phenyl-4H-1-benzopyran-4-one inhibits the reaction [hexabromocyclododecane inhibits the reaction [Cisplatin results in increased cellular response to DNA damage stimulus]], in Hepatocytes, Cell Line, Tumor (PMID 24960055)
- 2-(4-morpholinyl)-8-phenyl-4H-1-benzopyran-4-one inhibits the reaction [Polychlorinated Biphenyls inhibits the reaction [Cisplatin results in increased cellular response to DNA damage stimulus]], in Hep G2 Cells (PMID 24960055)
- 2-(4-morpholinyl)-8-phenyl-4H-1-benzopyran-4-one inhibits the reaction [Polychlorinated Biphenyls inhibits the reaction [Cisplatin results in increased cellular response to DNA damage stimulus]], in Hepatocytes, Cell Line, Tumor (PMID 24960055)
- 2-(4-morpholinyl)-8-phenyl-4H-1-benzopyran-4-one promotes the reaction [hexabromocyclododecane inhibits the reaction [Cisplatin results in increased cellular response to DNA damage stimulus]], in Hepatocytes, Cell Line, Tumor (PMID 24960055)
- 2-(4-morpholinyl)-8-phenyl-4H-1-benzopyran-4-one promotes the reaction [Polychlorinated Biphenyls inhibits the reaction [Cisplatin results in increased cellular response to DNA damage stimulus]], in Hepatocytes, Cell Line, Tumor (PMID 24960055)
- [[deoxynivalenol co-treated with 2-(4-morpholinyl)-8-phenyl-4H-1-benzopyran-4-one] results in increased detection of oxidative stress] which results in increased cellular response to DNA damage stimulus, in Prostate, Epithelial Cells, Cell Line, Transformed (PMID 34677630)
- [[[deoxynivalenol co-treated with 2-(4-morpholinyl)-8-phenyl-4H-1-benzopyran-4-one] results in increased detection of oxidative stress] which results in increased cellular response to DNA damage stimulus] which results in increased DNA catabolic process, in Prostate, Epithelial Cells, Cell Line, Transformed (PMID 34677630)
- 2-(4-morpholinyl)-8-phenyl-4H-1-benzopyran-4-one inhibits the reaction [Limonene affects cellular response to UV-B], in HaCaT Cells (PMID 36063024)
- 2-(4-morpholinyl)-8-phenyl-4H-1-benzopyran-4-one inhibits the reaction [[Limonene affects cellular response to UV-B] which results in increased positive regulation of transcription by transcription factor localization], in HaCaT Cells (PMID 36063024)
- 2-(4-morpholinyl)-8-phenyl-4H-1-benzopyran-4-one inhibits the reaction [[[Limonene affects cellular response to UV-B] which results in increased positive regulation of transcription by transcription factor localization] which results in increased activity of and affects the localization of NFE2L2 protein], in HaCaT Cells (PMID 36063024)
- 2-(4-morpholinyl)-8-phenyl-4H-1-benzopyran-4-one inhibits the reaction [Fluorometholone inhibits the reaction [[Glucose results in increased cellular senescence] which results in increased activity of GLB1 protein]], in Retina, Endothelial Cells, Cells, Cultured (PMID 35264022)
- 2-(4-morpholinyl)-8-phenyl-4H-1-benzopyran-4-one results in decreased cellular senescence, in Fibroblasts, Cells, Cultured (PMID 19478560)
- 2-(4-morpholinyl)-8-phenyl-4H-1-benzopyran-4-one results in decreased cellular senescence, in Cell Line, Tumor (PMID 19478560)
- 2-(4-morpholinyl)-8-phenyl-4H-1-benzopyran-4-one inhibits the reaction [INS protein results in increased cholesterol biosynthetic process], in Prostate, Cell Line, Tumor (PMID 25720493)
- 2-(4-morpholinyl)-8-phenyl-4H-1-benzopyran-4-one inhibits the reaction [A2M protein modified form results in increased cholesterol metabolic process], in Prostate, Cell Line, Tumor (PMID 25720493)
- 2-(4-morpholinyl)-8-phenyl-4H-1-benzopyran-4-one inhibits the reaction [INS1 protein results in increased cholesterol metabolic process], in Prostate, Cell Line, Tumor (PMID 25720493)
- 2-(4-morpholinyl)-8-phenyl-4H-1-benzopyran-4-one inhibits the reaction [spiraeoside inhibits the reaction [Glucose results in increased cysteine-type endopeptidase activity involved in apoptotic process]], in Myocytes, Cardiac, Cell Line, Transformed (PMID 32602595)
- 2-(4-morpholinyl)-8-phenyl-4H-1-benzopyran-4-one results in decreased cytokinesis, in Erythroid Cells (PMID 26724640)
- 2-(4-morpholinyl)-8-phenyl-4H-1-benzopyran-4-one promotes the reaction [[deoxynivalenol results in increased detection of oxidative stress] which results in increased abundance of Reactive Oxygen Species], in Prostate, Epithelial Cells, Cell Line, Transformed (PMID 34677630)
- 2-(4-morpholinyl)-8-phenyl-4H-1-benzopyran-4-one results in increased detection of oxidative stress, in Prostate, Epithelial Cells, Cell Line, Transformed (PMID 34677630)
- [2-(4-morpholinyl)-8-phenyl-4H-1-benzopyran-4-one results in increased detection of oxidative stress] which results in increased abundance of Reactive Oxygen Species, in Prostate, Epithelial Cells, Cell Line, Transformed (PMID 34677630)
- [deoxynivalenol co-treated with 2-(4-morpholinyl)-8-phenyl-4H-1-benzopyran-4-one] results in increased DNA catabolic process, in Prostate, Epithelial Cells, Cell Line, Transformed (PMID 34677630)
- 2-(4-morpholinyl)-8-phenyl-4H-1-benzopyran-4-one inhibits the reaction [[rosamultin results in decreased response to X-ray] which affects DNA-dependent protein kinase activity], in Intestines, Epithelial Cells, Cell Line (PMID 38484825)
- 2-(4-morpholinyl)-8-phenyl-4H-1-benzopyran-4-one results in decreased DNA replication, in Hepatocytes, Cell Line (PMID 35714947)
- 2-(4-morpholinyl)-8-phenyl-4H-1-benzopyran-4-one inhibits the reaction [[sodium arsenite results in increased abundance of Arsenic] which results in increased epithelial to mesenchymal transition], in Prostate, Cell Line, Tumor (PMID 39818140)
- 2-(4-morpholinyl)-8-phenyl-4H-1-benzopyran-4-one inhibits the reaction [[lysophosphatidic acid co-treated with KITLG protein co-treated with EPO protein] results in increased erythrocyte differentiation], in Erythroblasts, Cells, Cultured (PMID 21915944)
- 2-(4-morpholinyl)-8-phenyl-4H-1-benzopyran-4-one promotes the reaction [[deoxynivalenol affects mitotic cell cycle process] which results in decreased G0 to G1 transition], in Prostate, Epithelial Cells, Cell Line, Transformed (PMID 34677630)
- [2-(4-morpholinyl)-8-phenyl-4H-1-benzopyran-4-one affects mitotic cell cycle process] which results in decreased G2/M transition of mitotic cell cycle, in Prostate, Epithelial Cells, Cell Line, Transformed (PMID 34677630)
- 2-(4-morpholinyl)-8-phenyl-4H-1-benzopyran-4-one inhibits the reaction [[palmitoyl glycerol affects mitotic cell cycle process] which results in increased G2/M transition of mitotic cell cycle], in A549 Cells (PMID 37466199)
- 2-(4-morpholinyl)-8-phenyl-4H-1-benzopyran-4-one inhibits the reaction [[palmitoyl glycerol affects mitotic cell cycle process] which results in increased G2/M transition of mitotic cell cycle], in Lung, Cell Line, Tumor (PMID 37466199)
- 2-(4-morpholinyl)-8-phenyl-4H-1-benzopyran-4-one promotes the reaction [[deoxynivalenol affects mitotic cell cycle process] which results in increased G2/M transition of mitotic cell cycle], in Prostate, Epithelial Cells, Cell Line, Transformed (PMID 34677630)
- 2-(4-morpholinyl)-8-phenyl-4H-1-benzopyran-4-one affects glucose import, in Hepatocytes, Cell Line (PMID 35714947)
- [2-(4-morpholinyl)-8-phenyl-4H-1-benzopyran-4-one affects glucose import] which results in decreased uptake of 2-(N-(7-nitrobenz-2-oxa-1,3-diazol-4-yl)amino)-2-deoxyglucose, in Hepatocytes, Cell Line (PMID 35714947)
- 2-(4-morpholinyl)-8-phenyl-4H-1-benzopyran-4-one inhibits the reaction [[Arsenic Trioxide affects glucose import] which results in increased uptake of 2-(N-(7-nitrobenz-2-oxa-1,3-diazol-4-yl)amino)-2-deoxyglucose], in Hepatocytes, Cell Line (PMID 35714947)
- Arsenic Trioxide inhibits the reaction [[2-(4-morpholinyl)-8-phenyl-4H-1-benzopyran-4-one affects glucose import] which results in decreased uptake of 2-(N-(7-nitrobenz-2-oxa-1,3-diazol-4-yl)amino)-2-deoxyglucose], in Hepatocytes, Cell Line (PMID 35714947)
- 2-(4-morpholinyl)-8-phenyl-4H-1-benzopyran-4-one affects glucose metabolic process, in A549 Cells (PMID 35122754)
- [2-(4-morpholinyl)-8-phenyl-4H-1-benzopyran-4-one affects glucose metabolic process] which results in decreased abundance of Glucose, in A549 Cells (PMID 35122754)
- 2-(4-morpholinyl)-8-phenyl-4H-1-benzopyran-4-one promotes the reaction [[fosbretabulin analog affects glucose metabolic process] which results in decreased abundance of Glucose], in A549 Cells (PMID 35122754)
- 2-(4-morpholinyl)-8-phenyl-4H-1-benzopyran-4-one affects the reaction [ARL6IP5 protein affects the reaction [Paraquat affects glutathione biosynthetic process]], in Neurons, Cell Line, Tumor (PMID 28428137)
- 2-(4-morpholinyl)-8-phenyl-4H-1-benzopyran-4-one inhibits the reaction [salvin results in increased glutathione biosynthetic process], in Bone Marrow, Cell Line, Tumor (PMID 26577515)
- 2-(4-morpholinyl)-8-phenyl-4H-1-benzopyran-4-one inhibits the reaction [salvin results in increased glutathione metabolic process], in Neural Stem Cells, Cell Line, Tumor (PMID 26686574)
- 2-(4-morpholinyl)-8-phenyl-4H-1-benzopyran-4-one inhibits the reaction [[salvin results in increased glutathione metabolic process] which results in increased abundance of Glutathione], in Neural Stem Cells, Cell Line, Tumor (PMID 26686574)
- 2-(4-morpholinyl)-8-phenyl-4H-1-benzopyran-4-one affects the reaction [ARL6IP5 protein affects the reaction [Paraquat affects glutathione peroxidase activity]], in Neurons, Cell Line, Tumor (PMID 28428137)
- 2-(4-morpholinyl)-8-phenyl-4H-1-benzopyran-4-one inhibits the reaction [spiraeoside inhibits the reaction [Glucose results in increased glutathione peroxidase activity]], in Myocytes, Cardiac, Cell Line, Transformed, Intracellular Space (PMID 32602595)
- 2-(4-morpholinyl)-8-phenyl-4H-1-benzopyran-4-one inhibits the reaction [4-(N-methyl-N-nitrosamino)-1-(3-pyridyl)-1-butanone results in increased histone H3 acetylation], in A549 Cells (PMID 34784199)
- 2-(4-morpholinyl)-8-phenyl-4H-1-benzopyran-4-one inhibits the reaction [voacangine inhibits the reaction [Oxygen deficiency results in decreased iron ion homeostasis]], in Brain, Hippocampus, Neurons, Cell Line (PMID 38666302)
- 2-(4-morpholinyl)-8-phenyl-4H-1-benzopyran-4-one promotes the reaction [Oxygen deficiency results in decreased iron ion homeostasis], in Brain, Hippocampus, Neurons, Cell Line (PMID 38666302)
- 2-(4-morpholinyl)-8-phenyl-4H-1-benzopyran-4-one affects lactate metabolic process, in A549 Cells (PMID 35122754)
- [2-(4-morpholinyl)-8-phenyl-4H-1-benzopyran-4-one affects lactate metabolic process] which results in decreased abundance of Lactic Acid, in A549 Cells (PMID 35122754)
- 2-(4-morpholinyl)-8-phenyl-4H-1-benzopyran-4-one promotes the reaction [[fosbretabulin analog affects lactate metabolic process] which results in decreased abundance of Glucose], in A549 Cells (PMID 35122754)
- 2-(4-morpholinyl)-8-phenyl-4H-1-benzopyran-4-one inhibits the reaction [Particulate Matter results in increased leukocyte adhesion to vascular endothelial cell], in Human Umbilical Vein Endothelial Cells, Cell Line (PMID 25876056)
- 2-(4-morpholinyl)-8-phenyl-4H-1-benzopyran-4-one inhibits the reaction [A2M protein modified form results in increased lipid biosynthetic process], in Prostate, Cell Line, Tumor (PMID 25720493)
- 2-(4-morpholinyl)-8-phenyl-4H-1-benzopyran-4-one inhibits the reaction [INS protein results in increased lipid biosynthetic process], in Prostate, Cell Line, Tumor (PMID 25720493)
- 2-(4-morpholinyl)-8-phenyl-4H-1-benzopyran-4-one inhibits the reaction [spiraeoside inhibits the reaction [[Glucose affects lipid catabolic process] which results in increased abundance of Malondialdehyde]], in Myocytes, Cardiac, Cell Line, Transformed (PMID 32602595)
- 2-(4-morpholinyl)-8-phenyl-4H-1-benzopyran-4-one inhibits the reaction [IGF1 protein results in increased MAPK cascade], in Neurons, Cell Line, Tumor (PMID 12569580)
- [Colforsin co-treated with Wortmannin co-treated with 2-(4-morpholinyl)-8-phenyl-4H-1-benzopyran-4-one] affects melanin biosynthetic process, in Uvea, Melanocytes, Cell Line, Tumor (PMID 28849034)
- [[Colforsin co-treated with Wortmannin co-treated with 2-(4-morpholinyl)-8-phenyl-4H-1-benzopyran-4-one] affects melanin biosynthetic process] which results in decreased abundance of Melanins, in Uvea, Melanocytes, Cell Line, Tumor (PMID 28849034)
- [Wortmannin co-treated with 2-(4-morpholinyl)-8-phenyl-4H-1-benzopyran-4-one] affects melanin biosynthetic process, in Uvea, Melanocytes, Cell Line, Tumor (PMID 28849034)
- [[Wortmannin co-treated with 2-(4-morpholinyl)-8-phenyl-4H-1-benzopyran-4-one] affects melanin biosynthetic process] which results in decreased abundance of Melanins, in Uvea, Melanocytes, Cell Line, Tumor (PMID 28849034)
- [2-(4-morpholinyl)-8-phenyl-4H-1-benzopyran-4-one co-treated with deoxynivalenol] results in increased mitochondrial depolarization, in Prostate, Epithelial Cells, Cell Line, Transformed, Mitochondria (PMID 34677630)
- 2-(4-morpholinyl)-8-phenyl-4H-1-benzopyran-4-one affects mitotic cell cycle process, in Prostate, Epithelial Cells, Cell Line, Transformed (PMID 34677630)
- [2-(4-morpholinyl)-8-phenyl-4H-1-benzopyran-4-one affects mitotic cell cycle process] which results in increased mitotic S phase, in Prostate, Epithelial Cells, Cell Line, Transformed (PMID 34677630)
- 2-(4-morpholinyl)-8-phenyl-4H-1-benzopyran-4-one promotes the reaction [[deoxynivalenol affects mitotic cell cycle process] which results in increased mitotic S phase], in Prostate, Epithelial Cells, Cell Line, Transformed (PMID 34677630)
- 2-(4-morpholinyl)-8-phenyl-4H-1-benzopyran-4-one inhibits the reaction [[N-(oxo-5,6-dihydrophenanthridin-2-yl)-N,N-dimethylacetamide hydrochloride co-treated with Paclitaxel] results in decreased NAD biosynthetic process], in Urinary Bladder, Cell Line, Tumor, Cell Nucleus (PMID 19426673)
- 2-(4-morpholinyl)-8-phenyl-4H-1-benzopyran-4-one inhibits the reaction [[N-(oxo-5,6-dihydrophenanthridin-2-yl)-N,N-dimethylacetamide hydrochloride co-treated with Paclitaxel] results in decreased NAD biosynthetic process], in HeLa Cells (PMID 19426673)
- 2-(4-morpholinyl)-8-phenyl-4H-1-benzopyran-4-one inhibits the reaction [Paclitaxel results in decreased NAD biosynthetic process], in Urinary Bladder, Cell Line, Tumor, Cell Nucleus (PMID 19426673)
- 2-(4-morpholinyl)-8-phenyl-4H-1-benzopyran-4-one inhibits the reaction [Paclitaxel results in decreased NAD biosynthetic process], in HeLa Cells (PMID 19426673)
- 2-(4-morpholinyl)-8-phenyl-4H-1-benzopyran-4-one affects negative regulation of cell migration, in Pancreas, Cell Line, Tumor (PMID 23992306)
- 2-(4-morpholinyl)-8-phenyl-4H-1-benzopyran-4-one inhibits the reaction [AKT activator SC79 inhibits the reaction [1-Methyl-4-phenylpyridinium results in increased negative regulation of cell population proliferation]], in Neural Stem Cells, Cell Line, Tumor (PMID 31342299)
- 2-(4-morpholinyl)-8-phenyl-4H-1-benzopyran-4-one inhibits the reaction [avobenzone results in increased negative regulation of cell population proliferation], in Trophoblasts, Cell Line, Transformed (PMID 29981360)
- 2-(4-morpholinyl)-8-phenyl-4H-1-benzopyran-4-one inhibits the reaction [Chromones analog results in increased negative regulation of cell population proliferation], in Hep G2 Cells (PMID 22583868)
- 2-(4-morpholinyl)-8-phenyl-4H-1-benzopyran-4-one promotes the reaction [1-Methyl-4-phenylpyridinium results in increased negative regulation of cell population proliferation], in Neural Stem Cells, Cell Line, Tumor (PMID 31342299)
- 2-(4-morpholinyl)-8-phenyl-4H-1-benzopyran-4-one promotes the reaction [butylparaben results in increased negative regulation of cell population proliferation], in Trophoblasts, Cell Line (PMID 29319206)
- 2-(4-morpholinyl)-8-phenyl-4H-1-benzopyran-4-one promotes the reaction [Colistin results in increased negative regulation of cell population proliferation], in A549 Cells (PMID 35378205)
- 2-(4-morpholinyl)-8-phenyl-4H-1-benzopyran-4-one results in increased negative regulation of cell population proliferation, in Trophoblasts, Cell Line, Transformed (PMID 30597193)
- 2-(4-morpholinyl)-8-phenyl-4H-1-benzopyran-4-one results in increased negative regulation of cell population proliferation, in Neural Stem Cells, Cell Line, Tumor (PMID 24420784)
- 2-(4-morpholinyl)-8-phenyl-4H-1-benzopyran-4-one results in increased negative regulation of cell population proliferation, in Reed-Sternberg Cells, Cell Line, Tumor (PMID 16412023)
- [[[Tamoxifen results in increased negative regulation of response to drug] which results in decreased susceptibility to Tamoxifen] which affects the susceptibility to 2-(4-morpholinyl)-8-phenyl-4H-1-benzopyran-4-one] which results in increased negative regulation of cell population proliferation, in MCF-7 Cells (PMID 34821461)
- 2-(4-morpholinyl)-8-phenyl-4H-1-benzopyran-4-one promotes the reaction [nano-diamino-tetrac results in increased negative regulation of ERK1 and ERK2 cascade], in Mouth, Cell Line, Tumor (PMID 29960019)
- 2-(4-morpholinyl)-8-phenyl-4H-1-benzopyran-4-one results in increased negative regulation of ERK1 and ERK2 cascade, in Mouth, Cell Line, Tumor (PMID 29960019)
- 2-(4-morpholinyl)-8-phenyl-4H-1-benzopyran-4-one inhibits the reaction [Dexamethasone inhibits the reaction [sodium bisulfide results in increased negative regulation of establishment of endothelial barrier]], in Lung, Microvessels, Endothelial Cells (PMID 32404561)
- 2-(4-morpholinyl)-8-phenyl-4H-1-benzopyran-4-one promotes the reaction [Oxygen deficiency results in increased negative regulation of glutathione biosynthetic process], in Brain, Hippocampus, Neurons, Cell Line (PMID 38666302)
- 2-(4-morpholinyl)-8-phenyl-4H-1-benzopyran-4-one promotes the reaction [Arsenic Trioxide results in increased negative regulation of mitotic cell cycle], in Epithelial Cells, Cell Line, Tumor (PMID 25791921)
- 2-(4-morpholinyl)-8-phenyl-4H-1-benzopyran-4-one promotes the reaction [Arsenic Trioxide results in increased negative regulation of mitotic cell cycle], in MCF-7 Cells (PMID 25791921)
- 2-(4-morpholinyl)-8-phenyl-4H-1-benzopyran-4-one promotes the reaction [olaquindox results in increased negative regulation of mitotic cell cycle], in Hep G2 Cells (PMID 28757460)
- 2-(4-morpholinyl)-8-phenyl-4H-1-benzopyran-4-one results in increased negative regulation of mitotic cell cycle, in Reed-Sternberg Cells, Cell Line, Tumor (PMID 16412023)
- [sodium arsenite co-treated with 2-(4-morpholinyl)-8-phenyl-4H-1-benzopyran-4-one] affects negative regulation of neurogenesis, in Embryonic Structures, Neural Stem Cells, Cell Line (PMID 23219847)
- 2-(4-morpholinyl)-8-phenyl-4H-1-benzopyran-4-one affects negative regulation of phosphatidylinositol 3-kinase activity, in Breast, Cell Line, Tumor (PMID 23877152)
- 2-(4-morpholinyl)-8-phenyl-4H-1-benzopyran-4-one inhibits the reaction [Selenium inhibits the reaction [nickel sulfate results in increased negative regulation of phosphatidylinositol 3-kinase activity]], in Hep G2 Cells (PMID 34612572)
- 2-(4-morpholinyl)-8-phenyl-4H-1-benzopyran-4-one promotes the reaction [nano-diamino-tetrac results in increased negative regulation of phosphatidylinositol 3-kinase activity], in Mouth, Cell Line, Tumor (PMID 29960019)
- 2-(4-morpholinyl)-8-phenyl-4H-1-benzopyran-4-one results in increased negative regulation of phosphatidylinositol 3-kinase activity, in Mouth, Cell Line, Tumor (PMID 29960019)
- 2-(4-morpholinyl)-8-phenyl-4H-1-benzopyran-4-one results in increased negative regulation of phosphatidylinositol 3-kinase signaling, in Mammary Glands, Human, Cell Line, Tumor (PMID 30431692)
- 2-(4-morpholinyl)-8-phenyl-4H-1-benzopyran-4-one affects negative regulation of protein kinase B signaling, in Prostate, Cell Line, Tumor (PMID 23272133)
- 2-(4-morpholinyl)-8-phenyl-4H-1-benzopyran-4-one inhibits the reaction [Selenium inhibits the reaction [nickel sulfate results in increased negative regulation of protein kinase B signaling]], in Hep G2 Cells (PMID 34612572)
- 2-(4-morpholinyl)-8-phenyl-4H-1-benzopyran-4-one results in increased negative regulation of protein kinase B signaling, in A549 Cells (PMID 29857117)
- 2-(4-morpholinyl)-8-phenyl-4H-1-benzopyran-4-one results in increased negative regulation of protein kinase B signaling, in Mammary Glands, Human, Cell Line, Tumor (PMID 30431692)
- [[Tamoxifen results in increased negative regulation of response to drug] which results in decreased susceptibility to Tamoxifen] which affects the susceptibility to 2-(4-morpholinyl)-8-phenyl-4H-1-benzopyran-4-one, in MCF-7 Cells (PMID 34821461)
- [[[Tamoxifen results in increased negative regulation of response to drug] which results in decreased susceptibility to Tamoxifen] which affects the susceptibility to 2-(4-morpholinyl)-8-phenyl-4H-1-benzopyran-4-one] inhibits the reaction [[[Tamoxifen results in increased negative regulation of response to drug] which results in decreased susceptibility to Tamoxifen] which affects the susceptibility to Estradiol], in MCF-7 Cells (PMID 34821461)
- [[[Tamoxifen results in increased negative regulation of response to drug] which results in decreased susceptibility to Tamoxifen] which affects the susceptibility to 2-(4-morpholinyl)-8-phenyl-4H-1-benzopyran-4-one] inhibits the reaction [[[[Tamoxifen results in increased negative regulation of response to drug] which results in decreased susceptibility to Tamoxifen] which affects the susceptibility to Estradiol] which results in increased positive regulation of cell population proliferation], in MCF-7 Cells (PMID 34821461)
- 2-(4-morpholinyl)-8-phenyl-4H-1-benzopyran-4-one promotes the reaction [cordycepin results in increased negative regulation of telomerase activity], in U937 Cells (PMID 25282637)
- 2-(4-morpholinyl)-8-phenyl-4H-1-benzopyran-4-one promotes the reaction [cordycepin results in increased negative regulation of telomerase activity], in THP-1 Cells (PMID 25282637)
